1-(9Z-octadecenoyl)-2-(9Z,12Z-octadecadienoyl)-sn-glycero-3-phosphocholine (cpd25041) in ModelSEED biochemistry

formula C44H82NO8P, charge 0, mass 783.0; SMILES CCCCC/C=C\C/C=C\CCCCCCCC(=O)O[C@H](COC(=O)CCCCCCC/C=C\CCCCCCCC)COP(=O)([O-])OCC[N+](C)(C)C; InChIKey GDWULUGDXGHJIJ-VJHNMZKJSA-N

Synonyms: (2R)-2-[(9Z,12Z)-octadeca-9,12-dienoyloxy]-3-[(9Z)-octadec-9-enoyloxy]propyl 2-(trimethylazaniumyl)ethyl phosphate; 1-(9Z)-octadecaenoyl-2-(9Z,12Z)-octadecadienoyl-sn-glycero-3-phosphocholine; 1-(9Z)-octadecenoyl-2-(9Z,12Z)-octadecadienoyl-sn-glycero-3-phosphocholine; 1-18:1-2-18:2-phosphatidylcholine; 1-C18:1(omega-9)-2-C18:2(omega-6)-phosphatidylcholine; 1-oleoyl-2-linoleoyl-GPC; 1-oleoyl-2-linoleoyl-GPC (18:1/18:2); 1-oleoyl-2-linoleoyl-phosphatidylcholine

MetaCyc CPD-8091; ChEBI 74670

Formed in:
- H2O [inside] + ATP [inside] + 1-(9Z-octadecenoyl)-2-(9Z,12Z-octadecadienoyl)-sn-glycero-3-phosphocholine [inside] => ADP [inside] + Phosphate [inside] + H+ [inside] + 1-(9Z-octadecenoyl)-2-(9Z,12Z-octadecadienoyl)-sn-glycero-3-phosphocholine [outside] (rxn18218, EC 3.6.3.1)
- 1,2-(9Z-octadecenoyl)-sn-glycero-3-phosphocholine <=> 2 H+ + 1-(9Z-octadecenoyl)-2-(9Z,12Z-octadecadienoyl)-sn-glycero-3-phosphocholine (rxn22847, EC 1.14.99.-)
- O2 + 2 H+ + 1,2-(9Z-octadecenoyl)-sn-glycero-3-phosphocholine + 2 FERROCYTOCHROME-B5 <=> 2 H2O + 1-(9Z-octadecenoyl)-2-(9Z,12Z-octadecadienoyl)-sn-glycero-3-phosphocholine + 2 FERRICYTOCHROME-B5 (rxn46310)
- Linoleoyl-CoA + 1-Oleoylglycerophosphocholine <=> CoA + 1-(9Z-octadecenoyl)-2-(9Z,12Z-octadecadienoyl)-sn-glycero-3-phosphocholine (rxn50644)
- 1-Oleoylglycerophosphocholine + 1,2-(9Z,12Z-octadecadienoyl)-sn-glycero-3-phosphocholine <=> 1-Linoleoylglycerophosphocholine + 1-(9Z-octadecenoyl)-2-(9Z,12Z-octadecadienoyl)-sn-glycero-3-phosphocholine (rxn56314)
Consumed in:
- 1-(9Z-octadecenoyl)-2-(9Z,12Z-octadecadienoyl)-sn-glycero-3-phosphocholine <=> 2 H+ + 1,2-(9Z,12Z-octadecadienoyl)-sn-glycero-3-phosphocholine (rxn22850, EC 1.14.99.-)
- 1-(9Z-octadecenoyl)-2-(9Z,12Z-octadecadienoyl)-sn-glycero-3-phosphocholine <=> 2 H+ + 1-(9Z-octadecenoyl)-2-(9Z,12Z,15Z-octadecatrienoyl)-sn-glycero-3-phosphocholine (rxn22854, EC 1.14.99.-)
- O2 + 2 H+ + 1-(9Z-octadecenoyl)-2-(9Z,12Z-octadecadienoyl)-sn-glycero-3-phosphocholine + 2 FERROCYTOCHROME-B5 <=> 2 H2O + 1,2-(9Z,12Z-octadecadienoyl)-sn-glycero-3-phosphocholine + 2 FERRICYTOCHROME-B5 (rxn43005)
- O2 + 2 H+ + 1-(9Z-octadecenoyl)-2-(9Z,12Z-octadecadienoyl)-sn-glycero-3-phosphocholine + 2 FERROCYTOCHROME-B5 <=> 2 H2O + 1-(9Z-octadecenoyl)-2-(9Z,12Z,15Z-octadecatrienoyl)-sn-glycero-3-phosphocholine + 2 FERRICYTOCHROME-B5 (rxn43816)